Curated chemical-gene interactions, Comparative Toxicogenomics Database
Organism: Rattus norvegicus

Effects on cell and tissue processes:
- the compound results in decreased triglyceride biosynthetic process, in Blood (PMID 21557540)

Compound: 3-(5-(2-(1H-tetrazol-5-yl)phenyl)-2,3-dihydro-1H-inden-1-yl)-2-ethyl-5-isobutyl-7-methyl-3H-imidazo(4,5-b)pyridine (MeSH C561058)
